Neuroinflammation: A Modifiable Pathway Linking Obesity, Alzheimer’s disease, and Depression
Neuroinflammation: A Modifiable Pathway Linking Obesity, Alzheimer’s disease, and Depression. Maria Ly, et al. Am J Geriatr Psychiatry. ;31(10):853-866. PMC10528955, F1

This illustration depicts the increased peripheral inflammation from adipocytes in an overweight or obese state wit h macrophage (M1) AP-1 and NF-kB mediated cellular signaling resulting in the release of reactive oxygen species (ROS) within the blood stream in the background of elevated triglycerides (TG). Within the brain, increased ROS and cortisol mediate microglia 1 driven neuroinflammatory changes.

Candidate Homo sapiens genes, from OCR of the figure and alias matching: TG, IL1B, TLR4
